Organism: Homo sapiens
Source: UbiBrowser, known E3 ligase substrates

Substrates (2):
- CDKN1A (cyclin dependent kinase inhibitor 1A): PMID 14761977
- WEE1 (WEE1 G2 checkpoint kinase): PMID 18032919

E3 family: F-box
E3 ubiquitin ligase: CDCA3 (cell division cycle associated 3)
